Organism: Arabidopsis thaliana
Source: PlantGSEA

Genes (83):
SNG1, AT4G15545, AT1G07070, AT3G23390, ATSYTF, AT5G56710, STN7, NSL1, AT1G76020, AT1G73750, NDPK1, AT3G60245, AT1G70100, RS27A, RPL34, AT2G07180, LURP1, FAD2, AT5G57580, PnsB2, AT3G08920, RGS1, FBA5, LUT2, RCA,
AT5G47700, AT5G58330, PRP4, CGLD27, LHCB5, iqd21, BGAL1, EMB3119, DFC, SEP1, AT1G52870, AT1G49380, AT5G64460, AT4G31170, AT5G11420, AT1G29250, AT2G27710, RPL21C, MKK2, AT2G29290, PRXQ, AT1G26880, AT2G03750, AT1G75280, emb2171,
RPL23AA, PSBP-1, AT2G29310, EGY2, AGP9, GS2, AT3G23760, AT5G27700, PSB28, AT3G07110, AT2G29180, PSAL, AT2G36170, AT2G45180, PSB29, RABE1b, AT4G29590, AT5G42070, PR5, HPR, GLDP1, AT4G10970, LACS7, TUB6, AT3G06680,
PRXR1, AT1G04480, AT5G16880, AT4G16490, AT1G13930, MES3, MUM2, p24delta5

Gene set: ATIAS_PATHOGEN_NETWORK_CLUSTER_6
Enriched GO terms:ribosome; organelle subcompartment; ribosome biogenesis and assembly; photosynthesis from  Atias et al. BMC Syst Biol. 2009; 3: 86
Collection: other
